# Omeprazole
KEGG compound C07324

Properties:
  Formula: C17H19N3O3S
  Exact mass: 345.1147
  Mol weight: 345.42

Comment:
  Same as: D00455

Cross-references:
  CAS: 73590-58-6
  PubChem: 9532
  ChEBI: 77260 7772
  J-GLOBAL: J33.884B
